Organism: Homo sapiens
EC: 3.1.4.12
Location: Cell membrane; Golgi apparatus membrane; Multi-pass membrane protein; Multi-pass membrane protein
General function: Involved in metal ion binding
Specific function: Catalyzes the hydrolysis of sphingomyelin to form ceramide and phosphocholine. Ceramide mediates numerous cellular functions, such as apoptosis and growth arrest, and is capable of regulating these 2 cellular events independently. Also hydrolyzes sphingosylphosphocholine. Regulates the cell cycle by acting as a growth suppressor in confluent cells. Probably acts as a regulator of postnatal development and participates in bone and dentin mineralization.
Domains: Exo_endo_phos (PF03372)

## Reactions
Sphingomyelin + Water = N-acylsphingosine + Phosphorylcholine (experimental data)
Sphingomyelin + Water = N-Acylsphingosine + Phosphorylcholine (experimental data; R02541)

## Associated metabolites
Magnesium; SM(d18:1/18:0); Phosphorylcholine; Water; Cer(d18:1/12:0); Cer(d18:1/18:1(9Z)); Cer(d18:1/16:0); Cer(d18:1/18:0); Cer(d18:1/20:0); Cer(d18:1/22:0); Cer(d18:1/24:1(15Z)); Cer(d18:1/26:0); Cer(d18:1/24:0); Cer(d18:1/25:0); SM(d18:1/16:0); SM(d18:0/16:0); Cer(d18:1/23:0); Dihydroceramide; Cer(t18:0/16:0); Cer(d18:0/12:0); Cer(d18:0/14:0); Cer(d18:0/16:0); Cer(d18:0/18:0); Cer(d18:0/18:1(11Z)); Cer(d18:0/18:1(9Z)); Cer(d18:0/20:0); Cer(d18:0/22:0); Cer(d18:0/22:1(13Z)); Cer(d18:0/23:0); Cer(d18:0/24:0); Cer(d18:0/24:1(15Z)); Cer(d18:0/25:0); Cer(d18:0/26:0); Cer(d18:0/26:1(17Z)); Cer(d18:1/14:0); Cer(d18:1/18:1(11Z)); Cer(d18:1/22:1(13Z)); LysoSM(d18:1); SM(d16:1/24:1(15Z)); SM(d17:1/24:0); SM(d17:1/24:1(15Z)); SM(d18:1/24:0); SM(d18:1/26:0); SM(d19:1/24:1(15Z)); LysoSM(d18:0); SM(d18:0/12:0); SM(d18:0/14:0); SM(d18:0/18:0); SM(d18:0/18:1(11Z)); SM(d18:0/18:1(9Z)); SM(d18:0/20:0); SM(d18:0/22:0); SM(d18:0/22:1(13Z)); SM(d18:0/23:0); SM(d18:0/24:0); SM(d18:0/24:1(15Z)); SM(d18:1/12:0); SM(d18:1/14:0); SM(d18:1/18:1(11Z)); SM(d18:1/18:1(9Z)); SM(d18:1/20:0); SM(d18:1/22:0); SM(d18:1/22:1(13Z)); SM(d18:1/23:0); SM(d18:1/24:1(15Z)); PS(16:0/16:0); PS(18:0/18:1(9Z)); PS(18:0/20:0); PS(18:0/20:4(8Z,11Z,14Z,17Z)); PS(18:0/22:5(7Z,10Z,13Z,16Z,19Z)); PS(18:0/22:6(4Z,7Z,10Z,13Z,16Z,19Z)); PS(14:0/14:0); PS(14:0/14:1(9Z)); PS(14:0/16:0); PS(14:0/16:1(9Z)); PS(14:0/18:0); PS(14:0/18:1(9Z)); PS(14:0/18:2(9Z,12Z)); PS(14:0/18:3(9Z,12Z,15Z)); PS(14:0/20:3(8Z,11Z,14Z)); PS(14:0/20:4(5Z,8Z,11Z,14Z)); PS(14:0/22:6(4Z,7Z,10Z,13Z,16Z,19Z)); PS(14:1(9Z)/14:0); PS(14:1(9Z)/14:1(9Z)); PS(14:1(9Z)/16:0); PS(14:1(9Z)/16:1(9Z)); PS(14:1(9Z)/18:0); PS(14:1(9Z)/18:1(9Z)); PS(14:1(9Z)/18:2(9Z,12Z)); PS(14:1(9Z)/18:3(9Z,12Z,15Z)); PS(14:1(9Z)/20:3(8Z,11Z,14Z)); PS(14:1(9Z)/20:4(5Z,8Z,11Z,14Z)); PS(14:1(9Z)/22:6(4Z,7Z,10Z,13Z,16Z,19Z)); PS(16:0/14:0); PS(16:0/14:1(9Z)); PS(16:0/16:1(9Z)); PS(16:0/18:0); PS(16:0/18:1(9Z)); PS(16:0/18:2(9Z,12Z)); PS(16:0/18:3(9Z,12Z,15Z)); PS(16:0/20:3(8Z,11Z,14Z)); PS(16:0/20:4(5Z,8Z,11Z,14Z)); PS(16:0/22:6(4Z,7Z,10Z,13Z,16Z,19Z)); PS(16:1(9Z)/14:0); PS(16:1(9Z)/14:1(9Z)); PS(16:1(9Z)/16:0); PS(16:1(9Z)/16:1(9Z)); PS(16:1(9Z)/18:0); PS(16:1(9Z)/18:1(9Z)); PS(16:1(9Z)/18:2(9Z,12Z)); PS(16:1(9Z)/18:3(9Z,12Z,15Z)); PS(16:1(9Z)/20:3(8Z,11Z,14Z)); PS(16:1(9Z)/20:4(5Z,8Z,11Z,14Z)); PS(16:1(9Z)/22:6(4Z,7Z,10Z,13Z,16Z,19Z)); PS(18:0/14:0); PS(18:0/14:1(9Z)); PS(18:0/16:0); PS(18:0/16:1(9Z)); PS(18:0/18:0); PS(18:0/18:2(9Z,12Z)); PS(18:0/18:3(9Z,12Z,15Z)); PS(18:0/20:3(8Z,11Z,14Z)); PS(18:0/20:4(5Z,8Z,11Z,14Z)); PS(18:1(9Z)/14:0); PS(18:1(9Z)/14:1(9Z)); PS(18:1(9Z)/16:0); PS(18:1(9Z)/16:1(9Z)); PS(18:1(9Z)/18:0); PS(18:1(9Z)/18:1(9Z)); PS(18:1(9Z)/18:2(9Z,12Z)); PS(18:1(9Z)/18:3(9Z,12Z,15Z)); PS(18:1(9Z)/20:3(8Z,11Z,14Z)); PS(18:1(9Z)/20:4(5Z,8Z,11Z,14Z)); PS(18:1(9Z)/22:6(4Z,7Z,10Z,13Z,16Z,19Z)); PS(18:2(9Z,12Z)/14:0); PS(18:2(9Z,12Z)/14:1(9Z)); PS(18:2(9Z,12Z)/16:0); PS(18:2(9Z,12Z)/16:1(9Z)); PS(18:2(9Z,12Z)/18:0); PS(18:2(9Z,12Z)/18:1(9Z)); PS(18:2(9Z,12Z)/18:2(9Z,12Z)); PS(18:2(9Z,12Z)/18:3(9Z,12Z,15Z)); PS(18:2(9Z,12Z)/20:3(8Z,11Z,14Z)); PS(18:2(9Z,12Z)/20:4(5Z,8Z,11Z,14Z)); PS(18:2(9Z,12Z)/22:6(4Z,7Z,10Z,13Z,16Z,19Z)); PS(18:3(9Z,12Z,15Z)/14:0); PS(18:3(9Z,12Z,15Z)/14:1(9Z)); PS(18:3(9Z,12Z,15Z)/16:0); PS(18:3(9Z,12Z,15Z)/16:1(9Z)); PS(18:3(9Z,12Z,15Z)/18:0); PS(18:3(9Z,12Z,15Z)/18:1(9Z)); PS(18:3(9Z,12Z,15Z)/18:2(9Z,12Z)); PS(18:3(9Z,12Z,15Z)/18:3(9Z,12Z,15Z)); PS(18:3(9Z,12Z,15Z)/20:3(8Z,11Z,14Z)); PS(18:3(9Z,12Z,15Z)/20:4(5Z,8Z,11Z,14Z)); PS(18:3(9Z,12Z,15Z)/22:6(4Z,7Z,10Z,13Z,16Z,19Z)); PS(20:3(8Z,11Z,14Z)/14:0); PS(20:3(8Z,11Z,14Z)/14:1(9Z)); PS(20:3(8Z,11Z,14Z)/16:0); PS(20:3(8Z,11Z,14Z)/16:1(9Z)); PS(20:3(8Z,11Z,14Z)/18:0); PS(20:3(8Z,11Z,14Z)/18:1(9Z)); PS(20:3(8Z,11Z,14Z)/18:2(9Z,12Z)); PS(20:3(8Z,11Z,14Z)/18:3(9Z,12Z,15Z)); PS(20:3(8Z,11Z,14Z)/20:3(8Z,11Z,14Z)); PS(20:3(8Z,11Z,14Z)/20:4(5Z,8Z,11Z,14Z)); PS(20:3(8Z,11Z,14Z)/22:6(4Z,7Z,10Z,13Z,16Z,19Z)); PS(20:4(5Z,8Z,11Z,14Z)/14:0); PS(20:4(5Z,8Z,11Z,14Z)/14:1(9Z)); PS(20:4(5Z,8Z,11Z,14Z)/16:0); PS(20:4(5Z,8Z,11Z,14Z)/16:1(9Z)); PS(20:4(5Z,8Z,11Z,14Z)/18:0); PS(20:4(5Z,8Z,11Z,14Z)/18:1(9Z)); PS(20:4(5Z,8Z,11Z,14Z)/18:2(9Z,12Z)); PS(20:4(5Z,8Z,11Z,14Z)/18:3(9Z,12Z,15Z)); PS(20:4(5Z,8Z,11Z,14Z)/20:3(8Z,11Z,14Z)); PS(20:4(5Z,8Z,11Z,14Z)/20:4(5Z,8Z,11Z,14Z)); PS(20:4(5Z,8Z,11Z,14Z)/22:6(4Z,7Z,10Z,13Z,16Z,19Z)); PS(22:6(4Z,7Z,10Z,13Z,16Z,19Z)/14:0); PS(22:6(4Z,7Z,10Z,13Z,16Z,19Z)/14:1(9Z)); PS(22:6(4Z,7Z,10Z,13Z,16Z,19Z)/16:0); PS(22:6(4Z,7Z,10Z,13Z,16Z,19Z)/16:1(9Z)); PS(22:6(4Z,7Z,10Z,13Z,16Z,19Z)/18:0); PS(22:6(4Z,7Z,10Z,13Z,16Z,19Z)/18:1(9Z)); PS(22:6(4Z,7Z,10Z,13Z,16Z,19Z)/18:2(9Z,12Z)); PS(22:6(4Z,7Z,10Z,13Z,16Z,19Z)/18:3(9Z,12Z,15Z)); PS(22:6(4Z,7Z,10Z,13Z,16Z,19Z)/20:3(8Z,11Z,14Z)); PS(22:6(4Z,7Z,10Z,13Z,16Z,19Z)/20:4(5Z,8Z,11Z,14Z)); PS(22:6(4Z,7Z,10Z,13Z,16Z,19Z)/22:6(4Z,7Z,10Z,13Z,16Z,19Z)); 3-O-Sulfogalactosylceramide (d18:1/24:0); Galabiosylceramide (d18:1/9Z-18:1); Galabiosylceramide (d18:1/16:0); Galabiosylceramide (d18:1/18:0); Galabiosylceramide (d18:1/20:0); Galabiosylceramide (d18:1/22:0); Galabiosylceramide (d18:1/24:1(15Z)); Galabiosylceramide (d18:1/26:1(17Z)); Galabiosylceramide (d18:1/26:0); Galabiosylceramide (d18:1/24:0); Galabiosylceramide (d18:1/25:0); LacCer(d18:1/12:0); LacCer(d18:1/24:1(15Z)); LacCer(d18:1/26:1(17Z)); LacCer(d18:1/26:0); LacCer(d18:1/25:0); Trihexosylceramide (d18:1/12:0); Trihexosylceramide (d18:1/9Z-18:1); Trihexosylceramide (d18:1/16:0); Trihexosylceramide (d18:1/18:0); Trihexosylceramide (d18:1/20:0); Trihexosylceramide (d18:1/22:0); Trihexosylceramide (d18:1/24:1(15Z)); Trihexosylceramide (d18:1/26:1(17Z)); Trihexosylceramide (d18:1/24:0); Trihexosylceramide (d18:1/25:0); Tetrahexosylceramide (d18:1/12:0); Tetrahexosylceramide (d18:1/9Z-18:1); Tetrahexosylceramide (d18:1/16:0); Tetrahexosylceramide (d18:1/18:0); Tetrahexosylceramide (d18:1/20:0); Tetrahexosylceramide (d18:1/22:0); Tetrahexosylceramide (d18:1/24:1(15Z)); Tetrahexosylceramide (d18:1/26:1(17Z)); Tetrahexosylceramide (d18:1/26:0); Tetrahexosylceramide (d18:1/24:0); Tetrahexosylceramide (d18:1/25:0); GlcCer(d18:1/12:0); GlcCer(d18:1/9Z-18:1); GlcCer(d18:1/16:0); GlcCer(d18:1/18:0); GlcCer(d18:1/20:0); GlcCer(d18:1/22:0); GlcCer(d18:1/24:1(15Z)); GlcCer(d18:1/26:1(17Z)); GlcCer(d18:1/26:0); GlcCer(d18:1/24:0); GlcCer(d18:1/25:0); LacCer(d18:1/16:0); Galactosylceramide (d18:1/16:0); Galactosylceramide (d18:1/18:0); Galactosylceramide (d18:1/20:0); Galactosylceramide (d18:1/22:0); Galactosylceramide (d18:1/24:1(15Z)); Galactosylceramide (d18:1/26:1(17Z)); Galactosylceramide (d18:1/18:1(9Z)); LacCer(d18:1/18:0); Lactosyceramide (d18:1/18:1(9Z)); LacCer(d18:1/22:0); LacCer(d18:1/24:0); Inositol-P-ceramide; Mannosyl-diinositol-phosphorylceramide; Mannosyl-inositol-phosphorylceramide; 3-O-Sulfogalactosylceramide (d18:1/12:0); 3-O-Sulfogalactosylceramide (d18:1/14:0); 3-O-Sulfogalactosylceramide (d18:1/16:0); 3-O-Sulfogalactosylceramide (d18:1/18:0); 3-O-Sulfogalactosylceramide (d18:1/20:0); 3-O-Sulfogalactosylceramide (d18:1/22:0); 3-O-Sulfogalactosylceramide (d18:1/18:1(9Z)); 3-O-Sulfogalactosylceramide (d18:1/24:1(15Z)); 3-O-Sulfogalactosylceramide (d18:1/26:1(17Z)); Galactosylceramide (d18:1/12:0); Galactosylceramide (d18:1/14:0); SM(d18:1/26:1(17Z)); SM(d18:0/14:1(9Z)(OH)); SM(d18:0/16:1(9Z)(OH)); SM(d18:0/16:1(9Z)); SM(d18:0/20:2(11Z,14Z)); SM(d18:0/22:1(13Z)(OH)); SM(d18:0/22:2(13Z,16Z)(OH)); SM(d18:0/22:3(10Z,13Z,16Z)); SM(d18:0/24:1(15Z)(OH)); Phosphatidylserine (PMID 16517606, 12566438)

## Pathways
sphingolipid metabolism

## Gene Ontology
Biological process: peptide hormone secretion; cell cycle; sphingomyelin catabolic process; glycosphingolipid metabolic process; multicellular organismal development
Cellular component: Golgi membrane; Golgi cis cisterna; plasma membrane
Molecular function: metal ion binding; sphingomyelin phosphodiesterase activity

## References
PMID 15489334, PMID 10823942, PMID 14741383, PMID 15051724

Protein: Sphingomyelin phosphodiesterase 3 (gene SMPD3, UniProt Q9NY59, HMDBP06631, locus 16q22.1); also called Neutral sphingomyelinase 2, Neutral sphingomyelinase II, nSMase-2, nSMase2